Schematic model presents the effect of tea polyphenols (TP) in attenuating STS-induced cytotoxicity in hippocampal neurons
Tea polyphenols attenuate staurosporine-induced cytotoxicity and apoptosis by modulating BDNF-TrkB/Akt and Erk1/2 signaling axis in hippocampal neurons. Jian-Rong Yang, et al. IBRO Rep. 2020 Jun;8:115-121. PMC7193097, F4

A schematic model presents the effect of tea polyphenols (TP) in attenuating STS-induced cytotoxicity in hippocampal neurons. STS treatment induced cytotoxicity and morphological collapse in neurons, whereas TP medication rescued the neurons from STS-induced toxicity by restoring the expression of BDNF and associated TrkB-Akt and Bcl-2/caspase-3 signaling pathway to inhibit apoptosis.

Automatic matches of the figure's words to Homo sapiens gene names (unchecked): STS, BDNF, CSP3
Automatic matches of the figure's words to Mus musculus gene names (unchecked): Sts, Bdnf, Bc1
